CTP biosynthesis via de novo pathway in Lactococcus lactis subsp. lactis (strain IL1403) (Streptococcus lactis)

Class: Pyrimidine metabolism

Sub-pathway: UDP from UMP (UMPK route)
Step 1 of 1: Uridylate kinase, gene pyrH (LL2010), UniProt Q9CE38, EC 2.7.4.22
  UMP + ATP = UDP + ADP [RHEA:24400]
  Regulation: Allosterically activated by GTP. Inhibited by UTP.
  Location: Cytoplasm
  Evidence for the pathway: by sequence model

Sub-pathway: CTP from UDP
Step 2 of 2: CTP synthase, gene pyrG (LL0491), UniProt Q9CI75, EC 6.3.4.2
  UTP + L-glutamine + ATP + H2O = CTP + L-glutamate + ADP + phosphate + 2 H(+) [RHEA:26426]
  L-glutamine + H2O = L-glutamate + NH4(+) [RHEA:15889]
  UTP + NH4(+) + ATP = CTP + ADP + phosphate + 2 H(+) [RHEA:16597]
  Regulation: Allosterically activated by GTP, when glutamine is the substrate; GTP has no effect on the reaction when ammonia is the substrate. The allosteric effector GTP functions by stabilizing the protein conformation that binds the tetrahedral intermediate(s) formed during glutamine hydrolysis. Inhibited by the product CTP, via allosteric rather than competitive inhibition.
  Evidence for the pathway: by sequence model
